UMP biosynthesis via de novo pathway in Bacillus velezensis (strain DSM 23117 / BGSC 10A6 / LMG 26770 / FZB42) (Bacillus amyloliquefaciens subsp. plantarum)

Class: Pyrimidine metabolism

Sub-pathway: (S)-dihydroorotate from bicarbonate
Step 2 of 3: Aspartate carbamoyltransferase catalytic subunit, gene pyrB (RBAM_015320), UniProt A7Z4G9, EC 2.1.3.2
  carbamoyl phosphate + L-aspartate = N-carbamoyl-L-aspartate + phosphate + H(+) [RHEA:20013]
  Evidence for the pathway: by sequence model

Sub-pathway: orotate from (S)-dihydroorotate (NAD(+) route)
Step 1 of 1: Dihydroorotate dehydrogenase B (NAD(+)), catalytic subunit, gene pyrD (RBAM_015370), UniProt A7Z4H4, EC 1.3.1.14
  (S)-dihydroorotate + NAD(+) = orotate + NADH + H(+) [RHEA:13513]
  Cofactors: FMN
  Location: Cytoplasm
Step 1 of 1: Dihydroorotate dehydrogenase B (NAD(+)), electron transfer subunit, gene pyrK (RBAM_015360), UniProt A7Z4H3
  Cofactors: [2Fe-2S] cluster, FAD
  Function: Responsible for channeling the electrons from the oxidation of dihydroorotate from the FMN redox center in the PyrD type B subunit to the ultimate electron acceptor NAD(+).
  Evidence for the pathway: by sequence model
